Organism: Homo sapiens
Source: miRTarBase
Content: experimentally tested microRNA to target interactions; genes are those of the organism named

Weak evidence from HITS-CLIP, PMID 19536157 (3):
- VPREB1 (V-set pre-B cell surrogate light chain 1)
- INCENP (inner centromere protein)
- KLF13 (KLF transcription factor 13)

Weak evidence from HITS-CLIP, PMID 22927820 (1):
- PKD1 (polycystin 1, transient receptor potential channel interacting)

Weak evidence from HITS-CLIP, PMID 23313552 (1):
PTBP1

Weak evidence from HITS-CLIP, PMID 23824327 (1):
GPR37L1

Weak evidence from PAR-CLIP, PMID 20371350 (4):
- AFG1L (AFG1 like ATPase)
- MARVELD1 (MARVEL domain containing 1)
- RUNX1 (RUNX family transcription factor 1)
- TSPAN10 (tetraspanin 10)

Weak evidence from PAR-CLIP, PMID 22100165 (2):
CBARP, NDUFA11

Weak evidence from PAR-CLIP, PMID 23446348 (1):
H2AX

Weak evidence from PAR-CLIP, PMID 23592263 (36):
- FBXO44 (F-box protein 44)
- PPP1R14A (protein phosphatase 1 regulatory inhibitor subunit 14A)
- RAX (retina and anterior neural fold homeobox)
- DNAH17 (dynein axonemal heavy chain 17)
- GPAT4 (glycerol-3-phosphate acyltransferase 4)
- SLC47A1 (solute carrier family 47 member 1)
- SPNS1 (SPNS lysolipid transporter 1, lysophospholipid)
- SNORC (secondary ossification center associated regulator of chondrocyte maturation)
- CPLX1 (complexin 1)
- C10orf55 (chromosome 10 putative open reading frame 55)
- RXRB (retinoid X receptor beta)
- PEG10 (paternally expressed 10)
- CITED4 (Cbp/p300 interacting transactivator with ED-rich tail 4)
- FEM1A (fem-1 homolog A)
- NEUROD2 (neuronal differentiation 2)
- POU3F3 (POU class 3 homeobox 3)
- CLASP1 (cytoplasmic linker associated protein 1)
- ASCL2 (achaete-scute family bHLH transcription factor 2)
- SSTR1 (somatostatin receptor 1)
- MSI1 (musashi RNA binding protein 1)
- GREM2 (gremlin 2, DAN family BMP antagonist)
- NANOS1 (nanos C2HC-type zinc finger 1)
- HOXD3 (homeobox D3)
- ARC (activity regulated cytoskeleton associated protein)
- BRSK2 (BR serine/threonine kinase 2)
- TOR4A (torsin family 4 member A)
- MELTF (melanotransferrin)
- UNK (unk zinc finger)
- NRARP (NOTCH regulated ankyrin repeat protein)
- FXYD1 (FXYD domain containing ion transport regulator 1)
- WSCD1 (WSC domain sialate O sulfotransferase 1)
- EN1 (engrailed homeobox 1)
- SLC9A3 (solute carrier family 9 member A3)
- ATXN1L (ataxin 1 like)
- PRX (periaxin)
- CSTF2 (cleavage stimulation factor subunit 2)

Weak evidence from PAR-CLIP, PMID 24398324 (2):
- MAPK8IP3 (mitogen-activated protein kinase 8 interacting protein 3)
- PIAS4 (protein inhibitor of activated STAT 4)

Weak evidence from PAR-CLIP, PMID 26701625 (16):
SKI, ZBTB7B, BCL2L1, SMARCD2, CTSA, PDXK, TRMT5, EIF4G1, FBXL16, LMNB2, MIDEAS, TFAP2A, HRAS, MTSS2, CELF4, REXO1

Weak evidence from PAR-CLIP, PMID 27292025 (1):
- NSD2 (nuclear receptor binding SET domain protein 2)

microRNA: hsa-miR-4467
